Pathway figure: Regulation of Wnt/-catenin signalling pathway.(A) Wnt forms a ternary complex with Fz and Lrp5/6, which promotes stabilization of Beta-catenin, thereby activating the pathway
Paper: The functions and possible significance of Kremen as the gatekeeper of Wnt signalling in development and pathology. T Nakamura, et al. J Cell Mol Med. 2008 Apr;12(2):391-408. PMC3822531, F2
Candidate Homo sapiens genes, from OCR of the figure and alias matching: LRP5, LRP6, APC, CTNNB1

Caption: Regulation of Wnt/-catenin signalling pathway.(A) Wnt forms a ternary complex with Fz and Lrp5/6, which promotes stabilization of β-catenin, thereby activating the pathway. (B) Dkk1 forms a ternary complex with Lrp5/6 and Krm, which blocks Wnt signal transduction by causing endocytosis of Lrp5/6. (C) Ror is the receptor for Wnt5a and blocks Wnt/-catenin signalling by inhibiting β-catenin-dependent gene transcription. (D) WIF and sFRP antagonize the binding of Wnt to Fz.
